Candidate Homo sapiens genes, from OCR of the figure and alias matching: IFNG, AREG, CDA, NDUFA13, IL33, TAM, NLRP3

Caption: Role of IL-1 cytokine family members in the immunological history of the hepatocarcinoma. (A) IL-1β cytokine and trained immunity in initiation of hepatocarcinoma transformation. Trained immunity induced by metabolic syndrome or HFD/NAFLD leads to low-grade inflammation linked to IL-1β and other cytokine (as TNF-α) production. These cytokines induce hepatic fibrosis, exposing hepatocytes to moderate hypoxia. HIF-1α accumulation up-regulates IL-1β secretion in TAM/KC. Locally produced IL-1β induces or enhances epithelial-mesenchymal transition in cancer cells. At that time, iNKT cells and CD8 T-cells maintain the immunosurveillance of the HCC. (B) IL-37 driven-suppression of hepatocellular carcinoma. Hepatocytes and transformed hepatocytes produce IL-37, a cytokine with several cell targets. IL-37 suppresses hepatocellular carcinoma growth by converting pSmad3 signaling from JNK/pSmad3L/c-Myc oncogenic signaling into pSmad3C/P21 tumor-suppressive signaling. IL-37 inhibits the PI3K/AKT/mTOR pathway, inducing autophagy in hepatocellular carcinoma cells. IL-37 recruits cytotoxic anti-tumoral NK cells harboring the terminal differentiation marker CD57. At that time, IL-33 neosynthesis by hepatocarcinoma cells and hepatocytes could maintain the immunosurveillance by maintaining iNKT1 cell and T CD8 T-cell activation. (C) Immunosurveillance failure at the end-stage HCC. Sustained IL-33 production by tumoral cells can recruit Treg lymphocytes and promote development of iNKT2 CD4(+) cells, both leading to anti-tumoral immunosurveillance failure. Areg, Amphiregulin; EMT, epithelial-mesenchymal transition; HCC, hepatocellular carcinoma; KC, Kupffer cells; TAM, tumor-associated macrophages; bounded arrows, presumably yes.
Paper: Interleukin-1 Family Cytokines: Keystones in Liver Inflammatory Diseases. Louise Barbier, et al. Front Immunol. 2019;10:2014. PMC6718562, F6
Pathway figure: Role of IL-1 cytokine family members in the immunological history of the hepatocarcinoma
